Possible Homo sapiens genes, matched automatically to the figure's text: FURIN, AZIN1, MIR633, SMURF2, SP1, MIR675, PPIA
Possible Mus musculus genes, matched automatically to the figure's text: Furin, Azin1, Smad4, Smad7, Smurf2, Mir590, Sp1, Ppia

Caption: MiRNAs in the regulation of Smad-dependent (canonical) signaling pathway. In the canonical TGF-β signaling pathway, TGF-β1 interacts with TGFβRI/TGFβRII, leading to the phosphorylation of Smad2/3. This figure shows miRNAs that regulate the expression of the Smad-dependent (canonical) signaling pathway. The symbol of “— —>” means positive effect, and the symbol of “— —|” means negative effect.
Paper: New Insights into the Functions of MicroRNAs in Cardiac Fibrosis: From Mechanisms to Therapeutic Strategies. Yuanyuan Zhao, et al. Genes (Basel). 2022 Aug;13(8):1390. PMC9407613, F2
Pathway figure: New Insights into the Functions of MicroRNAs in Cardiac Fibrosis: From Mechanisms to Therapeutic Strategies
